Reaction: ATP + L-Glutamate + tRNA(Asp) <-> Diphosphate + AMP + L-Glutamyl-tRNA(Asp) (SABIO-RK)

Escherichia coli: Ligases forming aminoacyl-tRNA and related compounds (EC 6.1.1), gluQ (P27305). Source: An aminoacyl-tRNA synthetase-like protein encoded by the Escherichia coli yadB gene glutamylates specifically tRNAAsp (PMID 15096594).
  ATP + L-Glutamate + tRNA(Asp) => AMP + L-Glutamyl-tRNA(Asp) + Diphosphate; rate law Michaelis-Menten; pH 7.2; concentration(ATP) 0.002 M, Km(L-Glutamate) 0.005 M, concentration(tRNA(Asp)) 0.5 mg/ml, kcat 12 s^-1
  L-Glutamate + ATP + tRNA(Asp) => AMP + L-Glutamyl-tRNA(Asp) + Diphosphate; rate law Michaelis-Menten; pH 7.2; Km(ATP) 0.00043 M, concentration(ATP) 0 to 0.002 M, concentration(tRNA(Asp)) 0.5 mg/ml, kcat 12 s^-1
  L-Glutamate + ATP + tRNA(Asp) => AMP + Diphosphate + L-Glutamyl-tRNA(Asp); rate law Michaelis-Menten; pH 7.2; concentration(tRNA(Asp)) 0 mg/ml, concentration(ATP) 0.002 M, Km(L-Glutamate) 0.0053 M, kcat 18 s^-1
  ATP + tRNA(Asp) + L-Glutamate => Diphosphate + L-Glutamyl-tRNA(Asp) + AMP; rate law Michaelis-Menten; pH 7.2; concentration(ATP) 0 to 0.002 M, concentration(tRNA(Asp)) 0 mg/ml, Km(ATP) 0.0004 M, kcat 18 s^-1
  L-Glutamate + ATP + tRNA(Asp) => L-Glutamyl-tRNA(Asp) + Diphosphate + AMP; inhibited by Glutamol-AMP; rate law Competitive inhibition; pH 7.2; concentration(ATP) 0.002 M, Ki(Glutamol-AMP) 4.4e-07 M, concentration(tRNA(Asp)) 0 mg/ml
  ATP + L-Glutamate + tRNA(Asp) => Diphosphate + L-Glutamyl-tRNA(Asp) + AMP; inhibited by Glutamol-AMP; rate law Competitive inhibition; pH 7.2; concentration(tRNA(Asp)) 0 mg/ml, concentration(ATP) 0 to 0.002 M, Ki(Glutamol-AMP) 2e-07 M
  L-Glutamate + ATP + tRNA(Asp) => L-Glutamyl-tRNA(Asp) + AMP + Diphosphate; rate law Michaelis-Menten; pH 7.2; Km(tRNA(Asp)) 1.5e-07 M, concentration(ATP) 0.002 M, kcat/Km(tRNA(Asp)) 1.47e+07 M^-1 s^-1, kcat 2.2 s^-1, concentration(tRNA(Asp)) 0 to 2e-06 M
  ATP + tRNA(Asp) + L-Glutamate => L-Glutamyl-tRNA(Asp) + AMP + Diphosphate; rate law Michaelis-Menten; pH 7.2; concentration(tRNA(Asp)) 2e-06 M, kcat 2.2 s^-1, concentration(ATP) 0 to 0.002 M, Km(ATP) 0.00017 M
  tRNA(Asp) + ATP + L-Glutamate => L-Glutamyl-tRNA(Asp) + AMP + Diphosphate; rate law Michaelis-Menten; pH 7.2; concentration(tRNA(Asp)) 2e-06 M, kcat 2.2 s^-1, Km(L-Glutamate) 0.003 M, concentration(ATP) 0.002 M, kcat/Km(L-Glutamate) 730 M^-1 s^-1
Escherichia coli: Ligases forming aminoacyl-tRNA and related compounds (EC 6.1.1), gluQ (P27305). Source: A truncated aminoacyl-tRNA synthetase modifies RNA (PMID 15096612).
  ATP + L-Glutamate + tRNA(Asp) => L-Glutamyl-tRNA(Asp) + Diphosphate + AMP; rate law Michaelis-Menten; recombinant; pH 7.2, 37 °C; concentration(ATP) 0 to 0.005 M, Km(ATP) 0.00044 M, concentration(tRNA(Asp)) 1e-07 to 2e-06 M, concentration(L-Glutamate) 0.05 M
  ATP + L-Glutamate + tRNA(Asp) => Diphosphate + L-Glutamyl-tRNA(Asp) + AMP; rate law Michaelis-Menten; recombinant; pH 7.2, 37 °C; concentration(L-Glutamate) 0 to 0.05 M, concentration(ATP) 0.005 M, concentration(unknown compound) 1.5e-07 M, concentration(tRNA(Asp)) 1e-07 to 2e-06 M, kcat 11 s^-1, Km(L-Glutamate) 0.0075 M